An enzyme

[Reaction]
an acyl-[acyl-carrier protein] + a 2-acyl-3-O-(beta-D-galactosyl)-sn-glycerol = an [acyl-carrier protein] + a 1,2-diacyl-3-O-(beta-D-galactosyl)-sn-glycerol

[Reactions in KEGG]
Acyl-[acyl-carrier protein] + 2-Acyl-3-O-(beta-D-galactosyl)-sn-glycerol <=> Acyl-carrier protein + 1,2-Diacyl-3-beta-D-galactosyl-sn-glycerol (R04473)

[Substrates]
acyl-[acyl-carrier protein]; 2-acyl-3-O-(beta-D-galactosyl)-sn-glycerol

[Products]
[acyl-carrier protein]; 1,2-diacyl-3-O-(beta-D-galactosyl)-sn-glycerol

[Pathways]
Glycerolipid metabolism (map00561)

Name of this enzyme: galactosylacylglycerol O-acyltransferase
EC 2.3.1.141
Class: Transferases > Acyltransferases > Transferring groups other than aminoacyl groups
Systematic name: acyl-[acyl-carrier protein]:2-acyl-3-O-(beta-D-galactosyl)-sn-glycerol O-acyltransferase
Also called: acyl-acyl-carrier protein: lysomonogalactosyldiacylglycerol acyltransferase; acyl-ACP:lyso-MGDG acyltransferase; acyl-[acyl-carrier-protein]:D-galactosylacylglycerol O-acyltransferase

[Comment]
Transfers long-chain acyl groups to the sn-1 position of the glycerol residue.

[History]
EC 2.3.1.141 created 1992

[References]
Chen HH et al. Acyl-acyl-carrier protein: lysomonogalactosyldiacylglycerol acyltransferase from the cyanobacterium Anabaena variabilis. Biochim Biophys Acta 963:493-500 (1988) PMID:3143419
